thrLABC
Escherichia coli K-12 MG1655, RegulonDB 14.5

Location: 190-5020, forward strand
Promoter sequences: the transcription start is the capital letter

Genes in order:
1. thrL (b0001): thr operon leader peptide
2. thrA (b0002): fused aspartate kinase/homoserine dehydrogenase 1
3. thrB (b0003): homoserine kinase
4. thrC (b0004): threonine synthase

Transcription units:
- thrL, from promoter thrLp (sigma70), start -42 from thrL, sequence gccgtgagtaaattaaaattttattgacttaggtcactaaatactttaaccaatataggcAtagcgcacagacagataaaa; activated by DksA-ppGpp; ends at a mapped terminator. Weak evidence, PMID 287010, 6277952.
- thrL, thrA, thrB, thrC, from promoter thrLp (sigma70), start -42 from thrL, sequence gccgtgagtaaattaaaattttattgacttaggtcactaaatactttaaccaatataggcAtagcgcacagacagataaaa; activated by DksA-ppGpp, ppGpp; ends at a mapped terminator. Strong evidence, PMID 4364333, 3112412, 6316258, 287010, 2410621, 13959617, 6811557, 1709279.
